Drug: Acetarsol (INN)
KEGG drug D07110
Also called: Acetarsone

Properties:
* Formula: C8H10AsNO5
* Exact mass: 274.9775
* Mol weight: 275.09

Efficacy:
* Anthelmintic, Antiprotozoal

Classification:
* Anatomical Therapeutic Chemical (ATC) classification > A ALIMENTARY TRACT AND METABOLISM > A07 ANTIDIARRHEALS, INTESTINAL ANTIINFLAMMATORY/ANTIINFECTIVE AGENTS > A07A INTESTINAL ANTIINFECTIVES > A07AX Other intestinal antiinfectives > A07AX02 Acetarsol
* Anatomical Therapeutic Chemical (ATC) classification > G GENITO URINARY SYSTEM AND SEX HORMONES > G01 GYNECOLOGICAL ANTIINFECTIVES AND ANTISEPTICS > G01A ANTIINFECTIVES AND ANTISEPTICS, EXCL. COMBINATIONS WITH CORTICOSTEROIDS > G01AB Arsenic compounds > G01AB01 Acetarsol
* Anatomical Therapeutic Chemical (ATC) classification > P ANTIPARASITIC PRODUCTS, INSECTICIDES AND REPELLENTS > P01 ANTIPROTOZOALS > P01C AGENTS AGAINST LEISHMANIASIS AND TRYPANOSOMIASIS > P01CD Arsenic compounds > P01CD02 Acetarsol
* Antimicrobials > Antiparasitics > Agents against Leishmaniasis and Trypanosomiasis > Arsenic compounds

Comment:
* Arsenic compound
* ATC code: A07AX02 G01AB01 P01CD02

Cross-references:
* CAS: 97-44-9
* PubChem: 51091450
* J-GLOBAL: J1.495H
